mrd (ZFIN:ZDB-GENE-070117-2219)
Organism: Danio rerio
Type: Gene Ontology causal activity model

Annotated activities:
- ZDB-GENE-070117-2219 has catechol oxidase activity [mutant phenotype: PMID 24173565]
- ZDB-GENE-070117-2219 acts causally upstream of or within pigmentation [mutant phenotype: PMID 9007256]
- ZDB-GENE-070117-2219 acts causally upstream of or within developmental pigmentation [mutant phenotype: PMID 9007256]